Equation: adenosine(1779)/adenosine(1780) in 18S rRNA + 4 S-adenosyl-L-methionine = N(6)-dimethyladenosine(1779)/N(6)-dimethyladenosine(1780) in 18S rRNA + 4 S-adenosyl-L-homocysteine + 4 H(+)
Left side:
- adenosine(1779)/adenosine(1780) in 18S rRNA: GENERIC:10234; reactive part AMP residue (CHEBI:74411, position 1779); reactive part AMP residue (CHEBI:74411, position 1780)
- 4 x S-adenosyl-L-methionine [S-adenosyl-L-methionine zwitterion]: CHEBI:59789; formula C15H23N6O5S, charge 1; SMILES C[S+](CC[C@H]([NH3+])C(=O)[O-])C[C@H]1O[C@@H](n2cnc3c(N)ncnc32)[C@H](O)[C@@H]1O
Right side:
- N(6)-dimethyladenosine(1779)/N(6)-dimethyladenosine(1780) in 18S rRNA: GENERIC:10236; reactive part N(6)-dimethyladenosine 5'-phosphate residue (CHEBI:74493, position 1779); reactive part N(6)-dimethyladenosine 5'-phosphate residue (CHEBI:74493, position 1780)
- 4 x S-adenosyl-L-homocysteine [S-adenosyl-L-homocysteine zwitterion]: CHEBI:57856; formula C14H20N6O5S, charge 0; SMILES Nc1ncnc2c1ncn2[C@@H]1O[C@H](CSCC[C@H]([NH3+])C(=O)[O-])[C@@H](O)[C@H]1O
- 4 x H(+) [hydron]: CHEBI:15378; formula H, charge 1; SMILES [H+]
Reaction SMILES (left to right): *O[C@H]1[C@@H](O)[C@H](N2C=NC3=C2N=CN=C3N)O[C@@H]1COP(*)(=O)[O-].*O[C@H]1[C@@H](O)[C@H](N2C=NC3=C2N=CN=C3N)O[C@@H]1COP(*)(=O)[O-].C[S+](CC[C@H]([NH3+])C(=O)[O-])C[C@H]1O[C@@H](N2C=NC3=C2N=CN=C3N)[C@H](O)[C@@H]1O.C[S+](CC[C@H]([NH3+])C(=O)[O-])C[C@H]1O[C@@H](N2C=NC3=C2N=CN=C3N)[C@H](O)[C@@H]1O.C[S+](CC[C@H]([NH3+])C(=O)[O-])C[C@H]1O[C@@H](N2C=NC3=C2N=CN=C3N)[C@H](O)[C@@H]1O.C[S+](CC[C@H]([NH3+])C(=O)[O-])C[C@H]1O[C@@H](N2C=NC3=C2N=CN=C3N)[C@H](O)[C@@H]1O>>*O[C@H]1[C@@H](O)[C@H](N2C=NC3=C2N=CN=C3N(C)C)O[C@@H]1COP(*)(=O)[O-].*O[C@H]1[C@@H](O)[C@H](N2C=NC3=C2N=CN=C3N(C)C)O[C@@H]1COP(*)(=O)[O-].NC1=NC=NC2=C1N=CN2[C@@H]1O[C@H](CSCC[C@H]([NH3+])C(=O)[O-])[C@@H](O)[C@H]1O.NC1=NC=NC2=C1N=CN2[C@@H]1O[C@H](CSCC[C@H]([NH3+])C(=O)[O-])[C@@H](O)[C@H]1O.NC1=NC=NC2=C1N=CN2[C@@H]1O[C@H](CSCC[C@H]([NH3+])C(=O)[O-])[C@@H](O)[C@H]1O.NC1=NC=NC2=C1N=CN2[C@@H]1O[C@H](CSCC[C@H]([NH3+])C(=O)[O-])[C@@H](O)[C@H]1O.[H+].[H+].[H+].[H+]
Status: approved, chemically balanced.
Specific form of: adenosine(N)/adenosine(N+1) in rRNA + 4 S-adenosyl-L-methionine = N(6)-dimethyladenosine(N)/N(6)-dimethyladenosine(N+1) in rRNA + 4 S-adenosyl-L-homocysteine + 4 H(+) (RHEA:78527)

Enzymes curated in Swiss-Prot (15 proteins, 15 organisms):
- Homo sapiens (Human): DIMT1 (Q9UNQ2; experimental; PMID:25851604)
- Bos taurus (Bovine): DIMT1 (Q2KHT8; by similarity)
- Caenorhabditis elegans: E02H1.1 (Q09522)
- Candida glabrata (strain ATCC 2001 / BCRC 20586 / JCM 3761 / NBRC 0622 / NRRL Y-65 / CBS 138) (Yeast) (Nakaseomyces glabratus): DIM1 (Q6FKY3)
- Debaryomyces hansenii (strain ATCC 36239 / CBS 767 / BCRC 21394 / JCM 1990 / NBRC 0083 / IGC 2968) (Yeast) (Torulaspora hansenii): DIM1 (Q6BSY5)
- Dictyostelium discoideum (Social amoeba): dimt1 (Q54QK7; by similarity)
- Drosophila melanogaster (Fruit fly): CG11837 (Q9VAQ5)
- Eremothecium gossypii (strain ATCC 10895 / CBS 109.51 / FGSC 9923 / NRRL Y-1056) (Yeast) (Ashbya gossypii): DIM1 (Q75C90)
- Kluyveromyces lactis (strain ATCC 8585 / CBS 2359 / DSM 70799 / NBRC 1267 / NRRL Y-1140 / WM37) (Yeast) (Candida sphaerica): DIM1 (P78697)
- Macaca fascicularis (Crab-eating macaque) (Cynomolgus monkey): DIMT1 (Q95KJ0; by similarity)
- Mus musculus (Mouse): Dimt1 (Q9D0D4; by similarity)
- Saccharomyces cerevisiae (strain ATCC 204508 / S288c) (Baker's yeast): DIM1 (P41819; curator inference; PMID:8064863)
- Schizosaccharomyces pombe (strain 972 / ATCC 24843) (Fission yeast): dim1 (Q9USU2)
- Thermochaetoides thermophila (strain DSM 1495 / CBS 144.50 / DAOM 24625 / IMI 039719) (Chaetomium thermophilum): DIM1 (G0SEH7; by similarity)
- Yarrowia lipolytica (strain CLIB 122 / E 150) (Yeast) (Candida lipolytica): DIM1 (Q6C7H6)

Literature: PMID:19520088, PMID:8064863

Enzyme classification: EC 2.1.1.183, 18S rRNA (adenine(1779)-N(6)/adenine(1780)-N(6))-dimethyltransferase
Gene Ontology function: GO:0052909 18S rRNA (adenine(1779)-N(6)/adenine(1780)-N(6))-dimethyltransferase activity
Cross-references: EcoCyc RXN-11634; MetaCyc RXN-11634
Rhea entry RHEA:42780.
